One subsystem of Bordbar2011_TissueSpecific-Adipocyte_MetabolicNetwork (BioModels MODEL1111070000), a genome-scale metabolic model of Homo sapiens: 3 reactions and 4 genes.

1. glutaminase, mitochondrial, EC 1.4.1.13, 1.4.7.1, 3.5.1.2
   L-Glutamine + H2O => L-Glutamate + Ammonium  (mitochondrion)
   Genes: NM_014905.2 or NM_013267.2

2. glutamate dehydrogenase (NAD), mitochondrial
   L-Glutamate + H2O + NAD+ <=> 2-Oxoglutarate + H+ + NADH + Ammonium  (mitochondrion)
   Genes: NM_005271.1 or NM_012084.3

3. glutamate dehydrogenase (NADP), mitochondrial, EC 1.4.1.13, 1.4.1.3, 1.4.1.4
   L-Glutamate + H2O + NADP+ <=> 2-Oxoglutarate + H+ + NADPH + Ammonium  (mitochondrion)
   Genes: NM_005271.1 or NM_012084.3

Genes: NM_005271.1, NM_012084.3, NM_014905.2, NM_013267.2

Subsystem: Glutamate Metabolism